Pathway: UMP biosynthesis via de novo pathway
Organism: Legionella pneumophila subsp. pneumophila (strain Philadelphia 1 / ATCC 33152 / DSM 7513)

Class: Pyrimidine metabolism

Sub-pathway: (S)-dihydroorotate from bicarbonate
Step 2 of 3: Aspartate carbamoyltransferase catalytic subunit, gene pyrB (lpg0588), UniProt Q5ZXZ2, EC 2.1.3.2
  carbamoyl phosphate + L-aspartate = N-carbamoyl-L-aspartate + phosphate + H(+) [RHEA:20013]
  Evidence for the pathway: by sequence model

Sub-pathway: orotate from (S)-dihydroorotate (quinone route)
Step 1 of 1: Dihydroorotate dehydrogenase (quinone), gene pyrD (lpg1821), UniProt Q5ZUH7, EC 1.3.5.2
  (S)-dihydroorotate + a quinone = orotate + a quinol [RHEA:30187]
  Cofactors: FMN
  Location: Cell membrane; Peripheral membrane protein
  Function: Catalyzes the conversion of dihydroorotate to orotate with quinone as electron acceptor.
  Evidence for the pathway: by sequence model

Sub-pathway: UMP from orotate
Step 1 of 2: Orotate phosphoribosyltransferase, gene pyrE (lpg1204), UniProt Q5ZW83, EC 2.4.2.10
  orotidine 5'-phosphate + diphosphate = orotate + 5-phospho-alpha-D-ribose 1-diphosphate [RHEA:10380]
  Cofactors: Mg(2+)
  Function: Catalyzes the transfer of a ribosyl phosphate group from 5-phosphoribose 1-diphosphate to orotate, leading to the formation of orotidine monophosphate (OMP).
  Evidence for the pathway: by sequence model
Step 2 of 2: Orotidine 5'-phosphate decarboxylase, gene pyrF (lpg1425), UniProt Q5ZVL5, EC 4.1.1.23
  orotidine 5'-phosphate + H(+) = UMP + CO2 [RHEA:11596]
  Evidence for the pathway: by sequence model
